(S)-Canadine (cpd02117) in ModelSEED biochemistry

formula C20H21NO4, charge 0, mass 339.0; SMILES COc1ccc2c(c1OC)CN1CCc3cc4c(cc3[C@@H]1C2)OCO4; InChIKey VZTUIEROBZXUFA-INIZCTEOSA-N

Synonyms: (-)-Canadine; (13aS)-5, 8, 13, 13a-tetrahydro-9, 10-dimethoxy-6H-benzo[g] -1,3-benzodioxolo[5, 6-a]quinolizine; (13aS)-5,8,13,13a-Tetrahydro-9,10-dimethoxy-6H-Benzo[g]-1,3- benzodioxolo[5,6-a]quinolizine; (13aS)-5,8,13,13a-Tetrahydro-9,10-dimethoxy-6H-Benzo[g]-1,3-benzodioxolo[5,6-a]quinolizine; (13aS)-5,8,13,13a-Tetrahydro-9,10-dimethoxy-6H-benzo[g]-1,3-benzodioxolo[5,6-a]quinolizine; (13aS)-9,10-dimethoxy-5,8,13,13a-tetrahydro-6H-[1,3]dioxolo[4,5-g]isoquino[3,2-a]isoquinoline; (S)-tetrahydroberberine; (S)-tetrahydroprotoberberine

KEGG C03329; MetaCyc S-TETRAHYDROBERBERINE; ChEBI 16592

Formed in:
- NADPH + O2 + H+ + Isocorypalmine => 2 H2O + NADP + (S)-Canadine (rxn03051, EC 1.14.21.5)
- O2 + Isocorypalmine + Reduced flavin <=> 2 H2O + H+ + (S)-Canadine + Flavin (rxn41547, EC 1.14.19.68)
- O2 + Isocorypalmine + reduced [NADPH--hemoprotein reductase] <=> 2 H2O + H+ + (S)-Canadine + oxidized [NADPH--hemoprotein reductase] (rxn49413)
Consumed in:
- 2 O2 + H+ + (S)-Canadine => 2 H2O2 + Berberine (rxn02067, EC 1.3.3.8)
- S-Adenosyl-L-methionine + (S)-Canadine <=> S-Adenosyl-homocysteine + (S)-N-Methylcanadine (rxn13993, EC 2.1.1.122)